# BOLA2
Organism: Homo sapiens
Identifier: Q9H3K6
Protein name: BolA-like protein 2

Regulation collected from pathway and interaction resources:
- AR (Androgen receptor) regulates transcription of BOLA2 [HTRIdb; PMID 20610535]
- FOXP3 (Forkhead box protein P3) regulates transcription of BOLA2 [HTRIdb; PMID 20554955]
- Binding partners, no direction known: GLRX3 [HINT, HuRI; PMID 27519415, 33961781]

Intercellular roles and location: intracellular